Curated chemical-gene interactions, Comparative Toxicogenomics Database
Organism: organism not stated

Interactions in context:
- the compound binds to and results in increased activity of OPRM1 protein (PMID 11240593)

Compound: Alfentanil (MeSH D015760)
